# HDAC7
Type: protein
Organism: Homo sapiens
Identifier: Q8WUI4
Protein name: Histone deacetylase 7

Targets:
1. HDAC7 down-regulates PLAG1 by deacetylation. PMID 16207715
2. HDAC7 down-regulates PLAGL2 by deacetylation. PMID 16207715